Pathway figure: Key Immune-Related Genes in the Heart Following Burn Injury
Paper: Regulation of Key Immune-Related Genes in the Heart Following Burn Injury. Jake J. Wen, et al. J Pers Med. 2022 Jun;12(6):1007. PMC9224557, F5a
Candidate Homo sapiens genes, from OCR of the figure and alias matching: SMG1, IRF6, TCFL5, LAT2, LBP, EHHADH, RPSA, TLR1, TLR2, TLR3, TLR4, TLR5, TLR6, TLR7, TLR8, TLR9, TLR10, CD14, NDUFA2, LIAS, TOLLIP, TRAF1, TRAF2, TRAF3, TRAF4, TRAF5, TRAF6, TRAF7, ACP5, CD40LG, TRRAP, TDRD7, SCYL1, TRAM1, TICAM2, TMED7-TICAM2, CD46, NR2E1, TMEM201, TAB2, POLL, FBLIM1, GOPC, TXNIP, TRA-TGC7-1, ADRB2, NR1H4, BFAR, RBM8A, WAS, SOAT1, STAT1, STAT2, STAT3, STAT4, STAT6, STAT5A, STAT5B, JAK1, JAK2, JAK3, TYK2, CHUK, ATP8B1, MARK1, SPP1, COA8, POLI, IKBKB, IKBKG, IKBKE, TBK1, MME, MMP12, GTF2IRD1, SKIC3, IL6, CCL5, MIP, TNPO1, MIPEP, MAFIP, ELL, STAC, CFAP298, IDO1, CCNE1, CCNE2

Caption: (A) Mapping of TLR-signaling pathway in burn injury rats. Each gene in the KEGG TLR-signaling network (KEGG rno04620) is colored according to its expression level in the burn injury group compared with that of the sham group. Genes that were significantly upregulated are colored red, and those that were significantly downregulated are marked blue; (B) Mapping of IL-17 signaling pathway in burn injury rats. Each gene in the KEGG TLR-signaling network (KEGG rno04657) is colored according to its expression level in the burn injury group compared with that of the sham group. Genes that were significantly upregulated are colored red, and those that were significantly downregulated are marked blue; (C) Mapping of RIG-I-Like receptor signaling pathway in burn injury rats. Each gene in the KEGG TLR-signaling network (KEGG rno04622) is colored according to its expression level in the burn injury group compared with that of the sham group. Genes that were significantly upregulated are colored red, and those that were significantly downregulated are marked blue; (D) Mapping of TNF signaling pathway in burn-injury-induced upregulated DEGs in rats. Each gene in the KEGG TNF signaling network (KEGG rno04668) is colored according to its expression level in the burn injury group compared with that of the sham group. Genes that were significantly upregulated are colored red, and those that were significantly downregulated are marked blue; (E) Mapping of NfkB signaling pathway in burn injury rats. Each gene in the KEGG NFkB signaling network (KEGG rno04064) is colored according to its expression level in the burn injury group compared with that of the sham group. Genes that were significantly upregulated are colored red, and those that were significantly downregulated are marked blue. The ubiquitous expression level is indicated in grey. The gene that is shown in the blank was not measured in the experiment.
